Curated chemical-gene interactions, Comparative Toxicogenomics Database
Organism: Gallus gallus

Effects on cell and tissue processes:
- [Thiram affects palmitic acid metabolic process] which results in increased abundance of the compound, in Heart (PMID 36288636)

Compound: 16-hydroxypalmitic acid (MeSH C063407)
